N-(2-aminoethyl)-5-chloroisoquinoline-8-sulfonamide
Type: chemical
Organism: Homo sapiens
Identifier: CHEBI:47322

Targets:
N-(2-aminoethyl)-5-chloroisoquinoline-8-sulfonamide (chemical) down-regulates CSNK1E by chemical inhibition. PMID 11524435